Left side:
- (S)-piperidine-2-carboxamide [(S)-piperidine-2-carboxamide(1+)]: CHEBI:747585; formula C6H13N2O, charge 1
- H2O [water]: CHEBI:15377; formula H2O, charge 0; SMILES O
Right side:
- L-pipecolate [L-pipecolic acid zwitterion]: CHEBI:61185; formula C6H11NO2, charge 0; SMILES O=C([O-])[C@@H]1CCCC[NH2+]1
- NH4(+) [ammonium]: CHEBI:28938; formula H4N, charge 1; SMILES [NH4+]
Status: approved, chemically balanced.

Literature: PMID:15066172

These participants make up RHEA:87187: (S)-piperidine-2-carboxamide + H2O = L-pipecolate + NH4(+)
Cross-references: MetaCyc RXN-10757; KEGG R09680
Specific form of: a monocarboxylic acid amide + H2O = a monocarboxylate + NH4(+) (RHEA:12020)
